Protein: LIMD1 (LIM domain containing 1)
Species: Homo sapiens
Database: PhosphoSitePlus regulatory sites
Protein type: Motility/polarity/chemotaxis; Tumor suppressor
UniProt: Q9UGP4

Modified sites with a known effect (4):
- S272 phosphorylation: TASSQRVsPGLPSPN | process: cell cycle regulation; carcinogenesis, inhibited; cell growth, inhibited; cell motility, inhibited | note: mitotic phosphorylation required for mitotic progression | PMID 30600590
- S277 phosphorylation: RVSPGLPsPNLENGA | process: cell cycle regulation; carcinogenesis, inhibited; cell growth, inhibited; cell motility, inhibited | note: mitotic phosphorylation required for mitotic progression | PMID 30600590
- S421 phosphorylation: LGSVLLDsPSSPRVR | process: cell cycle regulation; carcinogenesis, inhibited; cell growth, inhibited; cell motility, inhibited | note: mitotic phosphorylation required for mitotic progression | PMID 30600590
- S424 phosphorylation: VLLDSPSsPRVRLPC | process: cell cycle regulation; carcinogenesis, inhibited; cell growth, inhibited; cell motility, inhibited | note: mitotic phosphorylation required for mitotic progression | PMID 30600590
